Tyrosine, Tryptophan, and Phenylalanine Metabolism in Klebsiella pneumoniae subsp. pneumoniae MGH 78578
Subsystem of iYL1228, a genome-scale metabolic model of Klebsiella pneumoniae subsp. pneumoniae MGH 78578. It holds 21 reactions and 24 genes.

reaction | equation | compartment | EC | gene rule | PMID
DDPA: 3-deoxy-D-arabino-heptulosonate 7-phosphate synthetase | D-Erythrose 4-phosphate + H2O + Phosphoenolpyruvate => 2-Dehydro-3-deoxy-D-arabino-heptonate 7-phosphate + Phosphate | cytosol | 2.5.1.54 | aroF [KPN_02923] or aroG [KPN_00758] or aroH [KPN_02162] | -
DHQS: 3-dehydroquinate synthase | 2-Dehydro-3-deoxy-D-arabino-heptonate 7-phosphate => 3-Dehydroquinate + Phosphate | cytosol | 4.2.3.4 | aroB [KPN_03760] | -
DHQTi: 3-dehydroquinate dehydratase, irreversible | 3-Dehydroquinate => 3-Dehydroshikimate + H2O | cytosol | 4.2.1.10 | aroD [KPN_00073] | -
SHK3Dr: Shikimate dehydrogenase | 3-Dehydroshikimate + H+ + NADPH <=> NADP+ + Shikimate | cytosol | 1.1.1.25, 1.1.1.282 | aroE [KPN_03682] or aroE [KPN_00075] | -
SHKK: Shikimate kinase | ATP C10H12N5O13P3 + Shikimate => ADP C10H12N5O10P2 + H+ + Shikimate 5-phosphate | cytosol | 2.7.1.71 | aroK [KPN_03761] or aroL [KPN_00332] | -
PSCVT: 3-phosphoshikimate 1-carboxyvinyltransferase | Phosphoenolpyruvate + Shikimate 5-phosphate <=> 5-O-(1-Carboxyvinyl)-3-phosphoshikimate + Phosphate | cytosol | 2.5.1.19 | aroA [KPN_00936] | -
CHORS: Chorismate synthase | 5-O-(1-Carboxyvinyl)-3-phosphoshikimate => Chorismate + Phosphate | cytosol | 4.2.3.5 | aroC [KPN_02719] | -
CHORM: Chorismate mutase | Chorismate => Prephenate | cytosol | 5.4.99.5 | pheA [KPN_02920] or tyrA [KPN_02922] | -
PPND: Prephenate dehydrogenase | NAD+ + Prephenate => 3-(4-Hydroxyphenyl)pyruvate + CO2 + NADH | cytosol | 1.3.1.12 | tyrA [KPN_02922] | -
TYRTA: Tyrosine transaminase | 2-Oxoglutarate + L-Tyrosine <=> 3-(4-Hydroxyphenyl)pyruvate + L-Glutamate | cytosol | 2.6.1.57, 2.6.1.5, 2.6.1.9, 2.6.1.1 | KPN_01365 or tyrB [KPN_04441] or ybdL [KPN_00645] or aspC [KPN_00955] | -
PHETA1: Phenylalanine transaminase | 2-Oxoglutarate + L-Phenylalanine <=> L-Glutamate + Phenylpyruvate | cytosol | 2.6.1.57, 2.6.1.5, 2.6.1.9, 2.6.1.1 | ybdL [KPN_00645] or aspC [KPN_00955] or KPN_01365 or tyrB [KPN_04441] or ilvE [KPN_04269] | -
PPNDH: Prephenate dehydratase | H+ + Prephenate => CO2 + H2O + Phenylpyruvate | cytosol | 4.2.1.91, 4.2.1.51 | pheA [KPN_02920] | -
ANS: Anthranilate synthase | Chorismate + L-Glutamine => Anthranilate + L-Glutamate + H+ + Pyruvate | cytosol | 4.1.3.27 | trpD [KPN_01256] and trpE [KPN_01257] | -
ACANTHAT: Acetyl-CoA:anthranilate acetyltransferase | Acetyl-CoA + Anthranilate => N-Acetylanthranilate + CoA | cytosol | - | nhoA [KPN_01884] | -
ANPRT: Anthranilate phosphoribosyltransferase | Anthranilate + 5-Phospho-alpha-D-ribose 1-diphosphate => Diphosphate + N-(5-Phospho-D-ribosyl)anthranilate | cytosol | 2.4.2.18 | trpD [KPN_01256] | -
PRAIi: Phosphoribosylanthranilate isomerase (irreversible) | N-(5-Phospho-D-ribosyl)anthranilate => 1-(2-Carboxyphenylamino)-1-deoxy-D-ribulose 5-phosphate | cytosol | 5.3.1.24 | trpC [KPN_01255] | -
IGPS: Indole-3-glycerol-phosphate synthase | 1-(2-Carboxyphenylamino)-1-deoxy-D-ribulose 5-phosphate + H+ => C'-(3-Indolyl)-glycerol 3-phosphate + CO2 + H2O | cytosol | 4.1.1.48 | trpC [KPN_01255] | -
TRPS1: Tryptophan synthase (indoleglycerol phosphate) | C'-(3-Indolyl)-glycerol 3-phosphate + L-Serine => Glyceraldehyde 3-phosphate + H2O + L-Tryptophan | cytosol | 4.2.1.20 | trpB [KPN_01254] and trpA [KPN_01253] | -
TRPS3: Tryptophan synthase (indoleglycerol phosphate) | C'-(3-Indolyl)-glycerol 3-phosphate => Glyceraldehyde 3-phosphate + Indole | cytosol | 4.1.2.8, 4.2.1.20 | trpB [KPN_01254] and trpA [KPN_01253] | -
TRPS2: Tryptophan synthase (indole) | Indole + L-Serine => H2O + L-Tryptophan | cytosol | 4.2.1.122, 4.2.1.20 | trpB [KPN_01254] and trpA [KPN_01253] | -
TYRPpp: Phospho-L-tyrosine phosphatase (periplasmic) | H2O + Phosphotyrosine => Phosphate + L-Tyrosine | periplasm | - | aphA [KPN_04442] | -

Genes: nhoA, pheA, tyrA, aroC, trpD, trpE, aroF, aroG, aroH, aroB, aroD, trpC, ybdL, aspC, KPN_01365, tyrB, ilvE, aroE, aroK, aroL, trpB, trpA, aphA, aroA